EC 2.2.1.2: transaldolase (BRENDA) (part 1 of 3)
Reaction: sedoheptulose 7-phosphate + D-glyceraldehyde 3-phosphate = D-erythrose 4-phosphate + D-fructose 6-phosphate
Class: Transferases > Transferring aldehyde or ketonic groups > Transketolases and transaldolases
Synonyms: 824-TAL, 824-WT, ATAL, Atalp, dihydroxyacetone synthase, dihydroxyacetonetransferase, formaldehyde transketolase, FoTal, hTAL, NQM1/YGR043C, TAL, Tal1, TALase, TALB, TALDO, TALDO1, transaldolase, transaldolase 1, transaldolase STY3758, transaldolase1, XIF1
BRENDA pathways: pentose phosphate pathway
KEGG pathways: Biosynthesis of secondary metabolites; Microbial metabolism in diverse environments; Pentose phosphate pathway
MetaCyc pathways: Bifidobacterium shunt; Rubisco shunt; formaldehyde assimilation II (assimilatory RuMP Cycle); formaldehyde assimilation III (dihydroxyacetone cycle); pentose phosphate pathway (non-oxidative branch) I

Protein:
- Bos taurus, Chlorella sp., Chromatium sp., Escherichia coli, Euglena sp., Homo sapiens, Musca domestica, Oryctolagus cuniculus, Prosthecochloris vibrioformis f. thiosulfatophilum, Rattus norvegicus, Saccharomyces cerevisiae, Spinacia oleracea, Tetranychus telarius, Dictyostelium discoideum, Cyberlindnera jadinii, Carcinus maenas, Methanocaldococcus jannaschii, Clostridium acetobutylicum ATCC 824, Escherichia coli K-12, Fusarium oxysporum, Scheffersomyces stipitis, Thermoplasma acidophilum, Ogataea polymorpha, Ogataea polymorpha NCYC495, Oryza sativa [Tsolas 1972, Racker 1961, Horecker 1955, Albe 1991, Wood 1972, Horecker 1990, Kuhn 1972, Kobashi 1972, Lachaise 1996, Banki 1996, Jia 1997, Schorken 1998, Thorell 2000, Soderberg 2004, Qian 2008, Basta 2008, Schneider 2008, Wamelink 2007, Jones 2008, Wamelink 2008, Basu 2009, Gu 2009, Delgado 2009, Kourtoglou 2008, Chen 2012]
- further papers [Lehwess-Litzmann 2011, Schneider 2010, Rale 2011, Jin 2013, Anasontzis 2014, Kurylenko 2018, Ogawa 2016, Yang 2015]
- 2 isoforms; Solanum lycopersicum [Caillau 2005]
- 3 isoenzymes: I, II, III; Cyberlindnera jadinii [Tsolas 1972]
- A8; Bifidobacterium bifidum [Gonzalez-Rodriguez 2012]
- I and II; Cyberlindnera jadinii [Tsolas 1975, Schutt 1975, Sun 1977]
- K12; Escherichia coli [Sprenger 1995, Schorken 2001]
- P1, 2 isoenzymes: C1-inducible enzyme, C2-constitutive enzyme; Arthrobacter sp. [Levering 1990]
- and strain 124A; Moniliella megachiliensis, Moniliella megachiliensis SN-G42 [Sawada 2009]
- brewer's yeast; Saccharomyces pastorianus [Tsolas 1972, Horecker 1955]
- decrease in enzyme expression under phosphate starvation; Acidithiobacillus ferrooxidans [He 2005]
- pregnant and nonpregnant women; Homo sapiens [Huang 2005]
- recombinant enzyme; gene talA; Escherichia coli [Song 2006]
- var. neoformans, strain JEC21; Cryptococcus neoformans [Missall 2006]
- A0A2R4VZ98; Thermodesulfobium acidiphilum, Thermodesulfobium acidiphilum 3127-1T [Frolov 2019]
- A0A8J8XQP5; Oryza sativa Japonica Group [Wu 2025]
- ATAL (Q0E4W0) (gene ATAL); Blastobotrys adeninivorans LS3 [Fiki 2007]
- ATAL (Q0E4W0) (increased expression in media containing 5% NaCl; ATAL (Q0E4W0): gene ATAL); Blastobotrys adeninivorans [Fiki 2007]
- NQM1 (P53228); Saccharomyces cerevisiae [Huang 2008]
- Q2TUQ1 (male, homo- or heterozygously lacking transaldolase); Mus musculus [Perl 2006]
- Q76EM7 (transaldolase/glucose-6-phosphate isomerase bifunctional enzyme); Gluconobacter oxydans [Sugiyama 2003]
- tal (Q9HKI3); Thermoplasma acidophilum [Sautner 2015]
- tal (Q9WYD1); Thermotoga maritima [Huang 2012]
- TAL1 (P15019); Saccharomyces cerevisiae [Matsushika 2012]
- talA (Q5NFX0); Francisella tularensis [Light 2014]
- talB (P0A870); Escherichia coli [Schneider 2008, Stellmacher 2016]

Reaction and mechanism:
- sedoheptulose 7-phosphate + D-glyceraldehyde 3-phosphate = D-erythrose 4-phosphate + D-fructose 6-phosphate (mechanism); Saccharomyces pastorianus, Cyberlindnera jadinii, Escherichia coli, Homo sapiens, Rattus norvegicus, Saccharomyces cerevisiae, Bos taurus, Oryctolagus cuniculus, Spinacia oleracea, Chromatium sp., Euglena sp., Chlorella sp., Musca domestica, Prosthecochloris vibrioformis f. thiosulfatophilum, Tetranychus telarius [Tsolas 1972, Racker 1961, Horecker 1955]
- sedoheptulose 7-phosphate + D-glyceraldehyde 3-phosphate = D-erythrose 4-phosphate + D-fructose 6-phosphate (ping-pong kinetics with sedoheptulose 7-phosphate adding first); Dictyostelium discoideum [Albe 1991]

Natural substrates and products:
- alterations in the proteome response of Acidithiobacillus ferrooxidans to phosphate starvation, peptide mass fingerprinting, overview; Acidithiobacillus ferrooxidans [He 2005]
- enzyme participates in the interconversion of metabolically significant triose, tetrose, pentose, hexose and heptose phosphates, enzyme is involved in the metabolism of carbohydrates via the nonoxidative part of the pentose phosphate pathway; Saccharomyces pastorianus, Cyberlindnera jadinii, Escherichia coli, Homo sapiens, Rattus norvegicus, Saccharomyces cerevisiae, Bos taurus, Oryctolagus cuniculus, Spinacia oleracea, Chromatium sp., Euglena sp., Chlorella sp., Musca domestica, Prosthecochloris vibrioformis f. thiosulfatophilum, Tetranychus telarius [Tsolas 1972]
- essential role of transaldolase in sperm-cell mitochondrial function; Mus musculus [Perl 2006]
- key enzyme in the nonoxidative pentose phosphate pathway, overview; Escherichia coli [Song 2006]
- the enzyme is essential for maintenance of the mitochondrial transmembrane potential and fertility of spermatozoa, overview; Mus musculus [Perl 2006]
- the enzyme is part of a supramolecular complex containing glucose-6-phosphate dehydrogenase, responsible for substrate channeling, in female neutrophils that undergoes retrograde trafficking during pregnancy, trafficking occurs in nonpregnant women, the key regulatory enzyme in the nonoxidative branch of the hexose monophosphate shunt, is not in close physical proximity with lactate dehydrogenase, TALases retrograde motion contributes to uncoupling the shunt from its source of glucose-6-phosphate at the plasma membrane, thereby blunting NADPH2 production and downstream oxidant production by neutrophils, overview; Homo sapiens [Huang 2005]
- the enzyme is upregulated as part in the posttranslational, translational, and transcriptional regulation system of the organism in response to nitrosative stress, microarrays, overview; Cryptococcus neoformans [Missall 2006]
- D-erythrose 4-phosphate + D-fructose 6-phosphate -> sedoheptulose 7-phosphate + D-glyceraldehyde 3-phosphate; Blastobotrys adeninivorans, Blastobotrys adeninivorans LS3, Fusarium oxysporum [Fiki 2007, Anasontzis 2014]
- D-erythrose 4-phosphate + D-fructose 6-phosphate <=> sedoheptulose 7-phosphate + D-glyceraldehyde 3-phosphate; Escherichia coli, Thermoplasma acidophilum, Thermodesulfobium acidiphilum, Thermodesulfobium acidiphilum 3127-1T [Stellmacher 2016, Sautner 2015, Ogawa 2016, Frolov 2019]
- sedoheptulose 7-phosphate + D-glyceraldehyde 3-phosphate -> D-erythrose 4-phosphate + D-fructose 6-phosphate; Spinacia oleracea, Saccharomyces pastorianus, Escherichia coli, Rattus norvegicus, Dictyostelium discoideum, Cyberlindnera jadinii, Arthrobacter sp., Bos taurus, Ogataea polymorpha, Ogataea polymorpha NCYC495, Oryza sativa [Racker 1961, Horecker 1955, Albe 1991, Tsolas 1975, Horecker 1990, Levering 1990, Kuhn 1972, Kobashi 1972, Schutt 1975, Sun 1977, Song 2006, Jin 2013, Kurylenko 2018, Yang 2015]
- sedoheptulose 7-phosphate + D-glyceraldehyde 3-phosphate <=> D-erythrose 4-phosphate + D-fructose 6-phosphate; Saccharomyces pastorianus, Cyberlindnera jadinii, Escherichia coli, Homo sapiens, Rattus norvegicus, Saccharomyces cerevisiae, Bos taurus, Oryctolagus cuniculus, Spinacia oleracea, Chromatium sp., Euglena sp., Chlorella sp., Musca domestica, Prosthecochloris vibrioformis f. thiosulfatophilum, Tetranychus telarius, Francisella tularensis, Thermoplasma acidophilum, Thermodesulfobium acidiphilum, Thermodesulfobium acidiphilum 3127-1T [Tsolas 1972, Wood 1972, Light 2014, Stellmacher 2016, Sautner 2015, Ogawa 2016, Frolov 2019]

Substrates and products:
- enzyme catalyzes a stereospecifc carboligation resulting in D-threo configuration of the product. Donor substrates require a 1-hydroxy-2-alkanone moiety. No substrates: propanone, butanone; Escherichia coli [Rale 2011]
- no substrate: D-glyceraldehyde; Blastobotrys adeninivorans [Fiki 2007]
- the enzyme exhibits a very small yet detectable D-fructose 6-phosphate aldolase activity; Thermoplasma acidophilum [Sautner 2015]
- 2,5-D-threo-diketohexose phosphate + D-glyceraldehyde 3-phosphate -> ?; Saccharomyces pastorianus, Cyberlindnera jadinii, Escherichia coli, Homo sapiens, Rattus norvegicus, Saccharomyces cerevisiae, Bos taurus, Oryctolagus cuniculus, Spinacia oleracea, Chromatium sp., Euglena sp., Chlorella sp., Musca domestica, Prosthecochloris vibrioformis f. thiosulfatophilum, Tetranychus telarius [Tsolas 1972, Wood 1972, Sprenger 1995]
- D-erythrose + sedoheptulose 7-phosphate -> ?; Saccharomyces pastorianus, Cyberlindnera jadinii, Escherichia coli, Homo sapiens, Rattus norvegicus, Saccharomyces cerevisiae, Bos taurus, Oryctolagus cuniculus, Spinacia oleracea, Chromatium sp., Euglena sp., Chlorella sp., Musca domestica, Prosthecochloris vibrioformis f. thiosulfatophilum, Tetranychus telarius [Tsolas 1972, Wood 1972, Sprenger 1995]
- D-erythrose 4-phosphate + D-fructose 6-phosphate -> sedoheptulose 7-phosphate + D-glyceraldehyde 3-phosphate; Thermotoga maritima [Huang 2012]
- D-erythrose 4-phosphate + D-fructose 6-phosphate -> sedoheptulose 7-phosphate + D-glyceraldehyde 3-phosphate (the preferred substrates for the enzyme include D-erythrose-4-phosphate and D-fructose-6-phosphate, whereas D-glyceraldehyde is not converted); Blastobotrys adeninivorans, Blastobotrys adeninivorans LS3 [Fiki 2007]
- D-erythrose 4-phosphate + sedoheptulose 7-phosphate -> ?; Saccharomyces pastorianus, Cyberlindnera jadinii, Escherichia coli, Homo sapiens, Rattus norvegicus, Saccharomyces cerevisiae, Bos taurus, Oryctolagus cuniculus, Spinacia oleracea, Chromatium sp., Euglena sp., Chlorella sp., Musca domestica, Prosthecochloris vibrioformis f. thiosulfatophilum, Tetranychus telarius [Tsolas 1972, Wood 1972, Sprenger 1995]
- D-fructose 6-phosphate + D-erythrose 4-phosphate -> ?; Methanocaldococcus jannaschii [Soderberg 2004]
- D-fructose 6-phosphate + D-erythrose 4-phosphate -> glyceraldehyde 3-phosphate + ? (assay at 25°C, pH 7.5); Fusarium oxysporum [Kourtoglou 2008]
- D-fructose 6-phosphate + D-erythrose 4-phosphate -> sedoheptulose 7-phosphate + D-glyceraldehyde 3-phosphate (preferred substrates); Blastobotrys adeninivorans [Fiki 2007]
- D-fructose 6-phosphate + D-glyceraldehyde 3-phosphate -> ?; Saccharomyces pastorianus, Cyberlindnera jadinii, Escherichia coli, Homo sapiens, Rattus norvegicus, Saccharomyces cerevisiae, Bos taurus, Oryctolagus cuniculus, Spinacia oleracea, Chromatium sp., Euglena sp., Chlorella sp., Musca domestica, Prosthecochloris vibrioformis f. thiosulfatophilum, Tetranychus telarius [Tsolas 1972, Wood 1972, Sprenger 1995]
- D-fructose 6-phosphate + D-ribose 5-phosphate -> ?; Methanocaldococcus jannaschii [Soderberg 2004]
- D-fructose 6-phosphate + erythrose 4-phosphate -> sedoheptulose 7-phosphate + glyceraldehyde 3-phosphate; Saccharomyces cerevisiae, Dictyostelium discoideum, Escherichia coli, Solanum lycopersicum [Tsolas 1972, Albe 1991, Sprenger 1995, Caillau 2005]
- D-fructose 6-phosphate + erythrose 4-phosphate -> sedoheptulose 7-phosphate + glyceraldehyde 3-phosphate (assay at pH 7.6); Saccharomyces cerevisiae [Huang 2008]
- D-fructose-6-phosphate + D-erythrose-4-phosphate -> ?; Gluconobacter oxydans [Sugiyama 2003]
- D-fructose-6-phosphate + D-erythrose-4-phosphate -> ? (isoform ToTal1, highly specific for this pair of substrates); Solanum lycopersicum [Caillau 2005]
- D-glyceraldehyde + sedoheptulose 7-phosphate -> ?; Saccharomyces pastorianus, Cyberlindnera jadinii, Escherichia coli, Homo sapiens, Rattus norvegicus, Saccharomyces cerevisiae, Bos taurus, Oryctolagus cuniculus, Spinacia oleracea, Chromatium sp., Euglena sp., Chlorella sp., Musca domestica, Prosthecochloris vibrioformis f. thiosulfatophilum, Tetranychus telarius [Tsolas 1972, Wood 1972, Sprenger 1995]
- D-ribose 5-phosphate + sedoheptulose 7-phosphate -> ?; Saccharomyces pastorianus, Cyberlindnera jadinii, Escherichia coli, Homo sapiens, Rattus norvegicus, Saccharomyces cerevisiae, Bos taurus, Oryctolagus cuniculus, Spinacia oleracea, Chromatium sp., Euglena sp., Chlorella sp., Musca domestica, Prosthecochloris vibrioformis f. thiosulfatophilum, Tetranychus telarius [Tsolas 1972, Racker 1961]
- dihydroxyacetone + D-glyceraldehyde 3-phosphate -> D-fructose 6-phosphate; Homo sapiens, Escherichia coli [Schneider 2008]
- dihydroxypropanone + D-glyceraldehyde -> D-fructose; Escherichia coli [Rale 2011]
- dihydroxypropanone + DL-glyceraldehyde -> D-fructose; Escherichia coli [Rale 2011]
- dihydroxypropanone + glyceraldehyde 3-phosphate -> D-fructose 6-phosphate; Escherichia coli [Rale 2011]
- hydroxypyruvic aldehyde + sedoheptulose 7-phosphate -> ?; Saccharomyces pastorianus, Cyberlindnera jadinii, Escherichia coli, Homo sapiens, Rattus norvegicus, Saccharomyces cerevisiae, Bos taurus, Oryctolagus cuniculus, Spinacia oleracea, Chromatium sp., Euglena sp., Chlorella sp., Musca domestica, Prosthecochloris vibrioformis f. thiosulfatophilum, Tetranychus telarius [Tsolas 1972, Wood 1972, Sprenger 1995]
- L-glyceraldehyde 3-phosphate + sedoheptulose 7-phosphate -> ?; Saccharomyces pastorianus, Cyberlindnera jadinii, Escherichia coli, Homo sapiens, Rattus norvegicus, Saccharomyces cerevisiae, Bos taurus, Oryctolagus cuniculus, Spinacia oleracea, Chromatium sp., Euglena sp., Chlorella sp., Musca domestica, Prosthecochloris vibrioformis f. thiosulfatophilum, Tetranychus telarius [Tsolas 1972, Wood 1972, Sprenger 1995]
- L-sorbose 6-phosphate + D-glyceraldehyde 3-phosphate -> ?; Saccharomyces pastorianus, Cyberlindnera jadinii, Escherichia coli, Homo sapiens, Rattus norvegicus, Saccharomyces cerevisiae, Bos taurus, Oryctolagus cuniculus, Spinacia oleracea, Chromatium sp., Euglena sp., Chlorella sp., Musca domestica, Prosthecochloris vibrioformis f. thiosulfatophilum, Tetranychus telarius [Tsolas 1972, Wood 1972, Sprenger 1995]
- octulose 8-phosphate + D-glyceraldehyde 3-phosphate -> ?; Saccharomyces pastorianus, Cyberlindnera jadinii, Escherichia coli, Homo sapiens, Rattus norvegicus, Saccharomyces cerevisiae, Bos taurus, Oryctolagus cuniculus, Spinacia oleracea, Chromatium sp., Euglena sp., Chlorella sp., Musca domestica, Prosthecochloris vibrioformis f. thiosulfatophilum, Tetranychus telarius [Tsolas 1972, Racker 1961]
- sedoheptulose 7-phosphate + D-glyceraldehyde 3-phosphate -> D-erythrose 4-phosphate + D-fructose 6-phosphate; Homo sapiens, Escherichia coli [Banki 1996, Schneider 2008]
- sedoheptulose 7-phosphate + D-glyceraldehyde 3-phosphate -> D-erythrose 4-phosphate + D-fructose 6-phosphate (not: glycoaldehyde, glycoaldehyde phosphate); Spinacia oleracea [Racker 1961]
- sedoheptulose 7-phosphate + D-glyceraldehyde 3-phosphate <=> D-erythrose 4-phosphate + D-fructose 6-phosphate; Carcinus maenas, Escherichia coli, Blastobotrys adeninivorans [Lachaise 1996, Sprenger 1995, Fiki 2007]
- sedoheptulose 7-phosphate + D-glyceraldehyde 3-phosphate <=> D-erythrose 4-phosphate + D-fructose 6-phosphate (maximal forward rate is about one third of the maximal reverse rate); Cyberlindnera jadinii [Wood 1972]
- sedoheptulose 7-phosphate + D-glyceraldehyde 3-phosphate <=> D-erythrose 4-phosphate + D-fructose 6-phosphate (not: glycoaldehyde, glycoaldehyde phosphate); Saccharomyces pastorianus, Cyberlindnera jadinii, Escherichia coli, Homo sapiens, Rattus norvegicus, Saccharomyces cerevisiae, Bos taurus, Oryctolagus cuniculus, Spinacia oleracea, Chromatium sp., Euglena sp., Chlorella sp., Musca domestica, Prosthecochloris vibrioformis f. thiosulfatophilum, Tetranychus telarius [Tsolas 1972]
- sedoheptulose phosphate + D-glyceraldehyde 3-phosphate -> ?; Saccharomyces pastorianus, Cyberlindnera jadinii, Escherichia coli, Homo sapiens, Rattus norvegicus, Saccharomyces cerevisiae, Bos taurus, Oryctolagus cuniculus, Spinacia oleracea, Chromatium sp., Euglena sp., Chlorella sp., Musca domestica, Prosthecochloris vibrioformis f. thiosulfatophilum, Tetranychus telarius [Tsolas 1972, Wood 1972, Sprenger 1995]

Cofactors:
- no cofactor requirement; Saccharomyces pastorianus, Cyberlindnera jadinii, Escherichia coli, Homo sapiens, Rattus norvegicus, Saccharomyces cerevisiae, Bos taurus, Oryctolagus cuniculus, Spinacia oleracea, Chromatium sp., Euglena sp., Chlorella sp., Musca domestica, Prosthecochloris vibrioformis f. thiosulfatophilum, Tetranychus telarius [Tsolas 1972, Racker 1961, Kuhn 1972]

Metals and ions:
- no metal requirement; Spinacia oleracea [Racker 1961]

Activators (+):
- both isoforms: not activating: dithiothreitol, reduced form of glutathione; Solanum lycopersicum [Caillau 2005]
- nitric oxide induces the enzyme expression; Cryptococcus neoformans [Missall 2006]
- NaCl (increased expression in media containing 5% NaCl); Blastobotrys adeninivorans [Fiki 2007]

Inhibitors (-):
- phosphate starvation leads to the downregulation of the enzyme expression; Acidithiobacillus ferrooxidans [He 2005]
- the wild type enzyme is not inhibited by D-tagatose 6-phosphate; Escherichia coli [Stellmacher 2016]
- arabinose 5-phosphate (competitive inhibition); Francisella tularensis [Light 2014]
- arabinose-5-phosphate (ToTal1, partial inhibition); Solanum lycopersicum [Caillau 2005]
- D-arabinose-5-phosphate; Escherichia coli [Sprenger 1995]
- D-erythrose 4-phosphate; Dictyostelium discoideum [Albe 1991]
- D-fructose 1,6-bisphosphate (competitive inhibition against D-fructose 6-phosphate and uncompetitively against D-erythrose 4-phosphate); Escherichia coli [Ogawa 2016]
- D-Lactaldehyde; Escherichia coli [Rale 2011]
- D-ribose-5-phosphate (above 15 mM); Methanocaldococcus jannaschii [Soderberg 2004]
- diphosphate; Bos taurus, Chlorella sp., Chromatium sp., Cyberlindnera jadinii, Escherichia coli, Euglena sp., Homo sapiens, Musca domestica, Oryctolagus cuniculus, Prosthecochloris vibrioformis f. thiosulfatophilum, Rattus norvegicus, Saccharomyces cerevisiae, Saccharomyces pastorianus, Spinacia oleracea, Tetranychus telarius [Tsolas 1972]
- L-glyceraldehyde; Escherichia coli [Sprenger 1995]
- phosphate; Bos taurus, Chlorella sp., Chromatium sp., Cyberlindnera jadinii, Escherichia coli, Euglena sp., Homo sapiens, Musca domestica, Oryctolagus cuniculus, Prosthecochloris vibrioformis f. thiosulfatophilum, Rattus norvegicus, Saccharomyces cerevisiae, Saccharomyces pastorianus, Spinacia oleracea, Tetranychus telarius, Dictyostelium discoideum [Tsolas 1972, Racker 1961, Albe 1991, Horecker 1990, Sprenger 1995]
- sedoheptulose 7-phosphate; Dictyostelium discoideum [Albe 1991]
- Sodium borohydride; Bos taurus [Kuhn 1972]
- sulfate; Bos taurus, Chlorella sp., Chromatium sp., Cyberlindnera jadinii, Escherichia coli, Euglena sp., Homo sapiens, Musca domestica, Oryctolagus cuniculus, Prosthecochloris vibrioformis f. thiosulfatophilum, Rattus norvegicus, Saccharomyces cerevisiae, Saccharomyces pastorianus, Spinacia oleracea, Tetranychus telarius [Tsolas 1972]
- Tetranitromethane (isoenzyme III, only in presence of the substrates D-fructose 6-phosphate and sedoheptulose 7-phosphate); Cyberlindnera jadinii [Kobashi 1972]
- Tris-HCl; Escherichia coli [Sprenger 1995]

References:
[Tsolas 1972] Tsolas, O.; Horecker, B.L. Transaldolase (1972), The Enzymes, 3rd Ed. (Boyer, P. D. , ed. ), 7, 259-280.
[Racker 1961] Racker, E. Transaldolase (1961), The Enzymes, 2nd. Ed. (Boyer, P. D. , Lardy, H. , Myrbäck, K. , eds. ), 5, 407-412.
[Horecker 1955] Horecker, B.L.; Smyrniotis, P.Z. Purification and properties of yeast transaldolase (1955), J. Biol. Chem., 212, 811-825.
[Albe 1991] Albe, K.R. Partial purification and kinetic characterization of transaldolase from Dictyostelium discoideum (1991), Exp. Mycol., 15, 255-262.
[Wood 1972] Wood, T. The forward and reverse reactions of transaldolase (1972), FEBS Lett., 25, 153-155.
[Tsolas 1975] Tsolas, O.; Joris, L. Transaldolase (1975), Methods Enzymol., 42 C, 290-297.
[Horecker 1990] Horecker, B.L.; Tsolas, O. Purification and crystallization of transaldolase from Candida utilis (1990), Methods Enzymol., 182, 788-793.
[Levering 1990] Levering, P.R.; Dijkhuizen, L. Transaldolase isoenzymes frm Arthrobacter P1 (1990), Methods Enzymol., 188, 405-411.
[Kuhn 1972] Kuhn, E.; Brand, K. Purification and properties of transaldolase from bovine mammary gland (1972), Biochemistry, 11, 1767-1772.
[Kobashi 1972] Kobashi, K.; Brand, K. Substrate-dependent inactivation of transaldolase activity with tetranitromethane (1972), Arch. Biochem. Biophys., 148, 169-179.
[Schutt 1975] Schutt, H.; Brand, K. Active center and subunit structure of transaldolase from Candida utilis (1975), Arch. Biochem. Biophys., 169, 287-297.
[Sun 1977] Sun, S.C.; Joris, L.; Tsolas, O. Purification of crystallization of transaldolase isozyme I and evidence for different genetic origin of isozymes I and III in Candida utilis (1977), Arch. Biochem. Biophys., 178, 69-78.
[Lachaise 1996] Lachaise, F.; Somme, G.; Carpentier, G.; Granjeon, E.; Webster, S.; Baghdassarian, D. A transaldolase. An enzyme implicated in crab steroidogenesis (1996), Endocrine, 5, 23-32.
[Banki 1996] Banki, K.; Perl, A. Inhibition of the catalytic activity of human transaldolase by antibodies and site-directed mutagenesis (1996), FEBS Lett., 378, 161-165.
[Sprenger 1995] Sprenger, G.A.; Schoerken, U.; Sprenger, G.; Sahm, H. Transaldolase B of Escherichia coli K-12: cloning of its gene, talB, and characterization of the enzyme from recombinant strains (1995), J. Bacteriol., 177, 5930-5936.
[Jia 1997] Jia, J.; Schorken, U.; Lindqvist, Y.; Sprenger, G.A.; Schneider, G. Crystal structure of the reduced Schiff-base intermediate complex of transaldolase B from Escherichia coli: mechanistic implications for class I aldolases (1997), Protein Sci., 6, 119-124.
[Schorken 1998] Schorken, U.; Jia, J.; Sahm, H.; Sprenger, G.A.; Schneider, G. Disruption of Escherichia coli transaldolase into catalytically active monomers: evidence against half-of-the-sites mechanism (1998), FEBS Lett., 441, 247-250.
[Schorken 2001] Schorken, U.; Thorell, S.; Schurmann, M.; Jia, J.; Sprenger, G.A.; Schneider, G. Identification of catalytically important residues in the active site of Escherichia coli transaldolase (2001), Eur. J. Biochem., 268, 2408-2415.
[Thorell 2000] Thorell, S.; Gergely, P.Jr.; Banki, K.; Perl, A.; Schneider, G. The three-dimensional structure of human transaldolase (2000), FEBS Lett., 475, 205-208.
[Soderberg 2004] Soderberg, T.; Alver, R.C. Transaldolase of Methanocaldococcus jannaschii (2004), Archaea, 1, 255-262.
[Sugiyama 2003] Sugiyama, M.; Suzuki, S.; Tonouchi, N.; Yokozeki, K. Transaldolase/glucose-6-phosphate isomerase bifunctional enzyme and ribulokinase as factors to increase xylitol production from D-arabitol in Gluconobacter oxydans (2003), Biosci. Biotechnol. Biochem., 67, 2524-2532.
[Caillau 2005] Caillau, M.; Paul Quick, W. New insights into plant transaldolase (2005), Plant J., 43, 1-16.
[Fiki 2007] Fiki, A.E.; Metabteb, G.E.; Bellebna, C.; Wartmann, T.; Bode, R.; Gellissen, G.; Kunze, G. The Arxula adeninivorans ATAL gene encoding transaldolase-gene characterization and biotechnological exploitation (2007), Appl. Microbiol. Biotechnol., 74, 1292-1299.
[Missall 2006] Missall, T.A.; Pusateri, M.E.; Donlin, M.J.; Chambers, K.T.; Corbett, J.A.; Lodge, J.K. Posttranslational, translational, and transcriptional responses to nitric oxide stress in Cryptococcus neoformans: implications for virulence (2006), Eukaryot. Cell, 5, 518-529.
[He 2005] He, Z.; Zhong, H.; Hu, Y.; Xiao, S.; Liu, J.; Xu, J.; Li, G. Analysis of differential-expressed proteins of Acidithiobacillus ferrooxidans grown under phosphate starvation (2005), J. Biochem. Mol. Biol., 38, 545-549.
[Song 2006] Song, B.G.; Kim, T.K.; Jung, Y.M.; Lee, Y.H. Modulation of talA gene in pentose phosphate pathway for overproduction of poly-beta-hydroxybutyrate in transformant Escherichia coli harboring phbCAB operon (2006), J. Biosci. Bioeng., 102, 237-240.
[Huang 2005] Huang, J.B.; Espinoza, J.; Romero, R.; Petty, H.R. Transaldolase is part of a supramolecular complex containing glucose-6-phosphate dehydrogenase in human neutrophils that undergoes retrograde trafficking during pregnancy (2005), Metab. Clin. Exp., 54, 1027-1033.
[Perl 2006] Perl, A.; Qian, Y.; Chohan, K.R.; Shirley, C.R.; Amidon, W.; Banerjee, S.; Middleton, F.A.; Conkrite, K.L.; Barcza, M.; Gonchoroff, N.; Suarez, S.S.; Banki, K. Transaldolase is essential for maintenance of the mitochondrial transmembrane potential and fertility of spermatozoa (2006), Proc. Natl. Acad. Sci. USA, 103, 14813-14818.
[Qian 2008] Qian, Y.; Banerjee, S.; Grossman, C.E.; Amidon, W.; Nagy, G.; Barcza, M.; Niland, B.; Karp, D.R.; Middleton, F.A.; Banki, K.; Perl, A. Transaldolase deficiency influences the pentose phosphate pathway, mitochondrial homoeostasis and apoptosis signal processing (2008), Biochem. J., 415, 123-134.
[Basta 2008] Basta, P.V.; Bensen, J.T.; Tse, C.K.; Perou, C.M.; Sullivan, P.F.; Olshan, A.F. Genetic variation in Transaldolase 1 and risk of squamous cell carcinoma of the head and neck (2008), Cancer Detect. Prev., 32, 200-208.
[Schneider 2008] Schneider, S.; Sandalova, T.; Schneider, G.; Sprenger, G.A.; Samland, A.K. Replacement of a phenylalanine by a tyrosine in the active site confers fructose 6-phosphate aldolase activity to the transaldolase of Escherichia coli and human origin (2008), J. Biol. Chem., 283, 30064-30072.
[Wamelink 2007] Wamelink, M.M.; Smith, D.E.; Jansen, E.E.; Verhoeven, N.M.; Struys, E.A.; Jakobs, C. Detection of transaldolase deficiency by quantification of novel seven-carbon chain carbohydrate biomarkers in urine (2007), J. Inherit. Metab. Dis., 30, 735-742.
[Jones 2008] Jones, J.G.; Garcia, P.; Barosa, C.; Delgado, T.C.; Caldeira, M.M.; Diogo, L. Quantification of hepatic transaldolase exchange activity and its effects on tracer measurements of indirect pathway flux in humans (2008), Magn. Reson. Med., 59, 423-429.
[Wamelink 2008] Wamelink, M.M.; Struys, E.A.; Salomons, G.S.; Fowler, D.; Jakobs, C.; Clayton, P.T. Transaldolase deficiency in a two-year-old boy with cirrhosis (2008), Mol. Genet. Metab., 94, 255-258.
[Basu 2009] Basu, R.; Chandramouli, V.; Schumann, W.; Basu, A.; Landau, B.R.; Rizza, R.A. Additional evidence that transaldolase exchange, isotope discrimination during the triose-isomerase reaction, or both occur in humans: effects of type 2 diabetes (2009), Diabetes, 58, 1539-1543.
[Sawada 2009] Sawada, K.; Taki, A.; Yamakawa, T.; Seki, M. Key role for transketolase activity in erythritol production by Trichosporonoides megachiliensis SN-G42 (2009), J. Biosci. Bioeng., 108, 385-390.
[Gu 2009] Gu, Y.; Li, J.; Zhang, L.; Chen, J.; Niu, L.; Yang, Y.; Yang, S.; Jiang, W. Improvement of xylose utilization in Clostridium acetobutylicum via expression of the talA gene encoding transaldolase from Escherichia coli (2009), J. Biotechnol., 143, 284-287.
[Delgado 2009] Delgado, T.C.; Silva, C.; Fernandes, I.; Caldeira, M.; Bastos, M.; Baptista, C.; Carvalheiro, M.; Geraldes, C.F.; Jones, J.G. Sources of hepatic glycogen synthesis during an oral glucose tolerance test: Effect of transaldolase exchange on flux estimates (2009), Magn. Reson. Med., 62, 1120-1128.
[Kourtoglou 2008] Kourtoglou, E.; Mamma, D.; Topakas, E.; Christakopoulos, P. Purification, characterization and mass spectrometric sequencing of transaldolase from Fusarium oxysporum (2008), Process Biochem., 43, 1094-1101.
[Huang 2008] Huang, H.; Rong, H.; Li, X.; Tong, S.; Zhu, Z.; Niu, L.; Teng, M. The crystal structure and identification of NQM1/YGRO43C, a transaldolase from Saccharomyces cerevisiae (2008), Proteins Struct. Funct. Genet., 73, 1076-1081.
[Chen 2012] Chen, S.H.; Hwang, D.R.; Chen, G.H.; Hsu, N.S.; Wu, Y.T.; Li, T.L.; Wong, C.H. Engineering transaldolase in Pichia stipitis to improve bioethanol production (2012), ACS Chem. Biol., 7, 481-486.
[Lehwess-Litzmann 2011] Lehwess-Litzmann, A.; Neumann, P.; Golbik, R.; Parthier, C.; Tittmann, K. Crystallization and preliminary X-ray diffraction analysis of transaldolase from Thermoplasma acidophilum (2011), Acta Crystallogr. Sect. F, 67, 584-586.
[Gonzalez-Rodriguez 2012] Gonzalez-Rodriguez, I.; Sanchez, B.; Ruiz, L.; Turroni, F.; Ventura, M.; Ruas-Madiedo, P.; Gueimonde, M.; Margolles, A. Role of extracellular transaldolase from Bifidobacterium bifidum in mucin adhesion and aggregation (2012), Appl. Environ. Microbiol., 78, 3992-3998.
[Huang 2012] Huang, S.Y.; Zhang, Y.H.; Zhong, J.J. A thermostable recombinant transaldolase with high activity over a broad pH range (2012), Appl. Microbiol. Biotechnol., 93, 2403-2410.
[Schneider 2010] Schneider, S.; Gutierrez, M.; Sandalova, T.; Schneider, G.; Clapes, P.; Sprenger, G.A.; Samland, A.K. Redesigning the active site of transaldolase TalB from Escherichia coli: new variants with improved affinity towards nonphosphorylated substrates (2010), ChemBioChem, 11, 681-690.
[Rale 2011] Rale, M.; Schneider, S.; Sprenger, G.A.; Samland, A.K.; Fessner, W.D. Broadening deoxysugar glycodiversity: natural and engineered transaldolases unlock a complementary substrate space (2011), Chemistry, 17, 2623-2632.
[Matsushika 2012] Matsushika, A.; Goshima, T.; Fujii, T.; Inoue, H.; Sawayama, S.; Yano, S. Characterization of non-oxidative transaldolase and transketolase enzymes in the pentose phosphate pathway with regard to xylose utilization by recombinant Saccharomyces cerevisiae (2012), Enzyme Microb. Technol., 51, 16-25.
[Jin 2013] Jin, E.; Sherry, A.; Malloy, C. Evidence for transaldolase activity in the isolated heart supplied with [U-13C3]glycerol (2013), J. Biol. Chem., 288, 2914-2922.
[Light 2014] Light, S.H.; Anderson, W.F. Arabinose 5-phosphate covalently inhibits transaldolase (2014), J. Struct. Funct. Genomics, 15, 41-44.
[Anasontzis 2014] Anasontzis, G.E.; Kourtoglou, E.; Mamma, D.; Villas-Boas, S.G.; Hatzinikolaou, D.G.; Christakopoulos, P. Constitutive homologous expression of phosphoglucomutase and transaldolase increases the metabolic flux of Fusarium oxysporum (2014), Microb. Cell Fact., 13, 43.
[Stellmacher 2016] Stellmacher, L.; Sandalova, T.; Schneider, S.; Schneider, G.; Sprenger, G.A.; Samland, A.K. Novel mode of inhibition by D-tagatose 6-phosphate through a Heyns rearrangement in the active site of transaldolase B variants (2016), Acta Crystallogr. Sect. D, 72, 467-476 .
[Sautner 2015] Sautner, V.; Friedrich, M.M.; Lehwess-Litzmann, A.; Tittmann, K. Converting transaldolase into aldolase through swapping of the multifunctional acid-base catalyst common and divergent catalytic principles in F6P aldolase and transaldolase (2015), Biochemistry, 54, 4475-4486 .
[Kurylenko 2018] Kurylenko, O.O.; Ruchala, J.; Vasylyshyn, R.V.; Stasyk, O.V.; Dmytruk, O.V.; Dmytruk, K.V.; Sibirny, A.A. Peroxisomes and peroxisomal transketolase and transaldolase enzymes are essential for xylose alcoholic fermentation by the methylotrophic thermotolerant yeast, Ogataea (Hansenula) polymorpha (2018), Biotechnol. Biofuels, 11, 197 .
[Ogawa 2016] Ogawa, T.; Murakami, K.; Yoshino, M. Inhibition by fructose 1,6-bisphosphate of transaldolase from Escherichia coli (2016), FEMS Microbiol. Lett., 363, fnw183 .
[Yang 2015] Yang, Z.; Zhou, Y.; Huang, J.; Hu, Y.; Zhang, E.; Xie, Z.; Ma, S.; Gao, Y.; Song, S.; Xu, C.; Liang, G. Ancient horizontal transfer of transaldolase-like protein gene and its role in plant vascular development (2015), New Phytol., 206, 807-816 .
[Frolov 2019] Frolov, E.N.; Kublanov, I.V.; Toshchakov, S.V.; Lunev, E.A.; Pimenov, N.V.; Bonch-Osmolovskaya, E.A.; Lebedinsky, A.V.; Chernyh, N.A. Form III RubisCO-mediated transaldolase variant of the Calvin cycle in a chemolithoautotrophic bacterium (2019), Proc. Natl. Acad. Sci. USA, 116, 18638-18646 .
[Wu 2025] Wu, S.; Tian, L.; Guo, S.; Lei, H.; Zhao, X.; Hao, X.; Li, S.; Xie, Z.; Hu, W.; Huang, L.; Tan, Y.; Long, X.; Li, D. OsLC1, a transaldolase, regulates cell patterning and leafmorphology through modulation of secondary metabolism (2025), Plant Biotechnol. J., 23, 1751-1767.